Naa20, N(alpha)-acetyltransferase 20, NatB catalytic subunit (Macaca mulatta)

Lipid-related gene in the LIPID MAPS Proteome Database (LMP013471). Gene ID 362228. UniProt B2RZ44.

Synonyms: Nat5;
Alternate names: N-alpha-acetyltransferase 20; N-acetyltransferase 5 (ARD1 homolog, S. cerevisiae); N-alpha-acetyltransferase 20, NatB catalytic subunit;
Map Location: 3q41